5-methoxybenzimidazole biosynthesis (anaerobic)

Organisms with evidence: Eubacterium limosum, Geobacter sulfurreducens PCA, Neomoorella thermoacetica, Desulfuromonas acetoxidans DSM 684
Source: MetaCyc
The source copy stores no step order; order and directions below are inferred from shared metabolites.

Reaction steps:
1. S-adenosyl-L-methionine + 5-amino-1-(5-phospho-β-D-ribosyl)imidazole + a reduced unknown electron carrier => 5-hydroxybenzimidazole + phosphate + ammonium + formate + 5'-deoxyadenosine + L-methionine + 2 H+ + an oxidized unknown electron carrier (EC 4.1.99.23; RXN-17122)
   enzyme: 5-hydroxybenzimidazole synthase [Eubacterium limosum], encoded by bzaB (E3GQA9) + bzaA (E3GQA8)
   enzyme: 5-hydroxybenzimidazole synthase [Geobacter sulfurreducens PCA], encoded by bzaF (GSU3005); cofactors: a [4Fe-4S] iron-sulfur cluster
   enzyme: 5-hydroxybenzimidazole synthase [Moorella thermoacetica], encoded by bzaB (Moth_1722) + bzaA (Moth_1723)
   enzyme: 5-hydroxybenzimidazole synthase [Desulfuromonas acetoxidans DSM 684], encoded by bzaF (Dace_2479); cofactors: a [4Fe-4S] iron-sulfur cluster
2. S-adenosyl-L-methionine + 5-hydroxybenzimidazole => 5-methoxybenzimidazole + S-adenosyl-L-homocysteine + H+ (EC 2.1.1.M9; RXN-17123)
   enzyme: 5-hydroxy-benzimidazole O-methyltransferase [Eubacterium limosum], encoded by bzaC (E3GQB1)
   enzyme: 5-hydroxy-benzimidazole O-methyltransferase [Moorella thermoacetica], encoded by bzaC (A0A0K1Y1W0)

Genes (4): bzaB, bzaA, bzaF, bzaC

Identifier: PWY-8096
Pathway class: Cobamide Lower Ligand Biosynthesis
Expected taxonomic range: Archaea; Bacteria
